Organism: Ralstonia eutropha H16
Source: RegPrecise 3
Regulator type: Transcription factor
Size: 2 genes in 1 operons
Method: comparative genomics reconstruction; positions are relative to the first gene's start codon

Regulated operons:
- COG1917-COG2128. Site: CTCTGGTACA-(14)-TTTTGGTTCT at -84 (score 8.3). Genes: COG1917 (H16_B0276): Uncharacterized conserved protein, contains double-stranded beta-helix domain; COG2128 (H16_B0277): Uncharacterized conserved protein.

Regulon: H16_B0275 regulon
Regulator family: GntR/MocR
Regulator locus tag: H16_B0275
Regulog: H16_B0275 - Ralstonia
